snorna

Organism: Plasmodium falciparum 3D7
Source: Malaria Parasite Metabolic Pathways (MPMP)

Proteins in the map:
- PF3D7_0219000
- PF3D7_0309400
- PF3D7_0307000
- PF3D7_0510900
- PF3D7_0826800
- PF3D7_0804100
- PF3D7_1109000
- PF3D7_1109200: conserved Plasmodium protein, unknown function
- PF3D7_1109500
- PF3D7_1109700
- PF3D7_1109400
- PF3D7_1109800
- PF3D7_1130300
- PF3D7_1210800
- PF3D7_1222200
- PF3D7_1304800
- PF3D7_1330900
- PF3D7_1331900
- PF3D7_1336500
- PF3D7_1341400
- PF3D7_1351500
- PF3D7_1402600
- PF3D7_1423900
- PF3D7_1424000
- PF3D7_1424200
- PF3D7_1424300
- PF3D7_1424500
- PF3D7_1424600
- PF3D7_1424700
- PF3D7_1424900
- PF3D7_1425100
- PF3D7_0626840
- PF3D7_0707420
- PF3D7_0804000: cactin homolog, putative
- PF3D7_1421150
- PF3D7_0218900
- PF3D7_0601800
- PF3D7_0800700: surface-associated interspersed protein 8.3 (SURFIN 8.3)
- PF3D7_1021800: schizont egress antigen-1
- PF3D7_0304300: conserved Plasmodium protein, unknown function
- PF3D7_1130310
- PF3D7_1109600
- PF3D7_1109300
- PF3D7_0918500
- PF3D7_0829900
- PF3D7_0830100
- PF3D7_1148100
- PF3D7_1148200
- PF3D7_1148500
- PF3D7_1229200
- PF3D7_1309120
- PF3D7_1370800
- PF3D7_1370900
- PF3D7_1421700
- PF3D7_1424800
- PF3D7_1328700
- PF3D7_0804200
- PF3D7_1425000
- PF3D7_0110300
- PF3D7_0711600
- PF3D7_0711800
- PF3D7_0412500
- PF3D7_0808500
- PF3D7_1240500
- PF3D7_0420800
- PF3D7_0421000
- PF3D7_0413000
- PF3D7_0412800
- PF3D7_0809000
- PF3D7_0421400
- PF3D7_0712100
- PF3D7_0712700
- PF3D7_1240800
- PF3D7_1241000
